OptFlux repository model iOD907: Cysteine and methionine metabolism and Sulfur metabolism
Organism: Kluyveromyces lactis NRRL Y-1140
3 reactions and 5 genes.

1. R00586 C3 (L-Serine+Acetyl-CoA=>O-Acetyl-L-serine+CoA) (00079), EC 2.3.1.30
   C00065 L-Serine + C00024 Acetyl-CoA → C00979 O-Acetyl-L-serine + C00010 CoA  (cytoplasmic)

2. R00897 C3 (O-Acetyl-L-serine+Hydrogensulfide=>L-Cysteine+Acetate) (00290), EC 2.5.1.47, 2.5.1.65
   C00283_Hydrogen sulfide_H2S + C00979 O-Acetyl-L-serine → C00097 L-Cysteine + C00033 Acetate  (cytoplasmic)
   Genes: YGR012W_KLULA_KLLA0F01815g or CYSK_KLULA_KLLA0C18029g or MET17_KLLA0D04037g

3. R01776 C3 (Acetyl-CoA+L-Homoserine=>CoA+O-Acetyl-L-homoserine) (00705), EC 2.3.1.31
   C00024 Acetyl-CoA + C00263 L-Homoserine → C01077 O-Acetyl-L-homoserine + C00010 CoA  (cytoplasmic)
   Genes: MET2A_KLULA_KLLA0C02013g or MET2B_KLULA_KLLA0F21560g